hsa-miR-4265
Homo sapiens, DIANA-TarBase

Experimentally supported targets (66):
- ADGRG1 (adhesion G protein-coupled receptor G1)
- AKAP13 (A-kinase anchoring protein 13)
- ANKRD23 (ankyrin repeat domain 23)
- ANKRD34A (ankyrin repeat domain 34A)
- BACE1 (beta-secretase 1)
- C1orf115 (chromosome 1 open reading frame 115)
- CCM2 (CCM2 scaffold protein)
- CDC42SE1 (CDC42 small effector 1)
- CEL (carboxyl ester lipase)
- CPA2 (carboxypeptidase A2)
- CPEB3 (cytoplasmic polyadenylation element binding protein 3)
- DCHS1 (dachsous cadherin-related 1)
- DEPP1 (DEPP autophagy regulator 1)
- DICER1 (dicer 1, ribonuclease III)
- DUSP26 (dual specificity phosphatase 26)
- ENSA (endosulfine alpha)
- ESCO1 (establishment of sister chromatid cohesion N-acetyltransferase 1)
- FBXO34 (F-box protein 34)
- FOSB (FosB proto-oncogene, AP-1 transcription factor subunit)
- FRY (FRY microtubule binding protein)
- GIGYF1 (GRB10 interacting GYF protein 1)
- GMEB2 (glucocorticoid modulatory element binding protein 2)
- GNAI3 (G protein subunit alpha i3)
- GNAO1 (G protein subunit alpha o1)
- GOT2 (glutamic-oxaloacetic transaminase 2)
- GSE1 (Gse1 coiled-coil protein)
- HIVEP1 (HIVEP zinc finger 1)
- ICE1 (interactor of little elongation complex ELL subunit 1)
- IQCN (IQ motif containing N)
- KCNB2 (potassium voltage-gated channel subfamily B member 2)
- LAMC3 (laminin subunit gamma 3)
- MACF1 (microtubule actin crosslinking factor 1)
- MAP7 (microtubule associated protein 7)
- MAPKAP1 (MAPK associated protein 1)
- NADSYN1 (NAD synthetase 1)
- NECTIN1 (nectin cell adhesion molecule 1)
- NFE2L2 (NFE2 like bZIP transcription factor 2)
- ORMDL1 (ORMDL sphingolipid biosynthesis regulator 1)
- PEG10 (paternally expressed 10)
- PFKFB2 (6-phosphofructo-2-kinase/fructose-2,6-biphosphatase 2)
- PLEKHA7 (pleckstrin homology domain containing A7)
- PPP1R9A (protein phosphatase 1 regulatory subunit 9A)
- PREP (prolyl endopeptidase)
- PRKAR2A (protein kinase cAMP-dependent type II regulatory subunit alpha)
- PRKCE (protein kinase C epsilon)
- PRKDC (protein kinase, DNA-activated, catalytic subunit)
- PTK2 (protein tyrosine kinase 2)
- PTPRN (protein tyrosine phosphatase receptor type N)
- RABL6 (RAB, member RAS oncogene family like 6)
- RPL28 (ribosomal protein L28)
- SARAF (store-operated calcium entry associated regulatory factor)
- SCAF1 (SR-related CTD associated factor 1)
- SCD (stearoyl-CoA desaturase)
- SESN2 (sestrin 2)
- SF3B2 (splicing factor 3b subunit 2)
- SORL1 (sortilin related receptor 1)
- SQSTM1 (sequestosome 1)
- TECPR2 (tectonin beta-propeller repeat containing 2)
- TMEM168 (transmembrane protein 168)
- TMEM200C (transmembrane protein 200C)
- TNS1 (tensin 1)
- TUBB2A (tubulin beta 2A class IIa)
- URGCP (upregulator of cell proliferation)
- UTP4 (UTP4 small subunit processome component)
- ZC3H12A (zinc finger CCCH-type containing 12A)
- ZSWIM8 (zinc finger SWIM-type containing 8)
